Omics analysis of the regulatory mechanism after salt stress in soybean
Integrated Transcriptomic, Proteomic, and Metabolomic Analyses Revealed Molecular Mechanism for Salt Resistance in Soybean (Glycine max L.) Seedlings. Siqi Fu, et al. Int J Mol Sci. 2024 Dec;25(24). PMC11678865, F9

Omics analysis of the regulatory mechanism after salt stress in soybean. The first part is the key DEGs identified in transcriptomics, the second part is the key DEPs identified in proteomics, the third part is the DEMs identified in metabolomics, and the fourth part is the significant changes identified in the KEGG metabolic pathway identified by the three omics
